Thiamine diphosphate biosynthesis in Yersinia pestis (strain Pestoides F)

Class: Cofactor biosynthesis

Member: tRNA sulfurtransferase, gene thiI (YPDSF_2808), UniProt A4TPF8, EC 2.8.1.4
  [ThiI sulfur-carrier protein]-S-sulfanyl-L-cysteine + a uridine in tRNA + 2 reduced [2Fe-2S]-[ferredoxin] + ATP + H(+) = [ThiI sulfur-carrier protein]-L-cysteine + a 4-thiouridine in tRNA + 2 oxidized [2Fe-2S]-[ferredoxin] + AMP + diphosphate [RHEA:24176]
  [ThiS sulfur-carrier protein]-C-terminal Gly-Gly-AMP + S-sulfanyl-L-cysteinyl-[cysteine desulfurase] + AH2 = [ThiS sulfur-carrier protein]-C-terminal-Gly-aminoethanethioate + L-cysteinyl-[cysteine desulfurase] + A + AMP + 2 H(+) [RHEA:43340]
  Location: Cytoplasm
  Function: Catalyzes the ATP-dependent transfer of a sulfur to tRNA to produce 4-thiouridine in position 8 of tRNAs, which functions as a near-UV photosensor. Also catalyzes the transfer of sulfur to the sulfur carrier protein ThiS, forming ThiS-thiocarboxylate. This is a step in the synthesis of thiazole, in the thiamine biosynthesis pathway. The sulfur is donated as persulfide by IscS.
  Evidence for the pathway: by sequence model

Sub-pathway: thiamine phosphate from 4-amino-2-methyl-5-diphosphomethylpyrimidine and 4-methyl-5-(2-phosphoethyl)-thiazole
Step 1 of 1: Thiamine-phosphate synthase, gene thiE (YPDSF_3737), UniProt A4TS25, EC 2.5.1.3
  2-[(2R,5Z)-2-carboxy-4-methylthiazol-5(2H)-ylidene]ethyl phosphate + 4-amino-2-methyl-5-(diphosphooxymethyl)pyrimidine + 2 H(+) = thiamine phosphate + CO2 + diphosphate [RHEA:47844]
  2-(2-carboxy-4-methylthiazol-5-yl)ethyl phosphate + 4-amino-2-methyl-5-(diphosphooxymethyl)pyrimidine + 2 H(+) = thiamine phosphate + CO2 + diphosphate [RHEA:47848]
  4-methyl-5-(2-phosphooxyethyl)-thiazole + 4-amino-2-methyl-5-(diphosphooxymethyl)pyrimidine + H(+) = thiamine phosphate + diphosphate [RHEA:22328]
  Cofactors: Mg(2+)
  Evidence for the pathway: by sequence model
